One subsystem of Curated model of A. baumannii AB0057 (BioModels MODEL2406250011), a genome-scale metabolic model of Acinetobacter baumannii AB0057: 11 reactions and 16 genes.

1. Mucolactone isomerase, EC 5.3.3.4
   Muconolactone ⇌ 5-Oxo-4,5-dihydrofuran-2-acetate  (cytoplasm)
   Genes: g.1744.peg.1974

2. 3-oxoadipate enol-lactone hydrolase, EC 3.1.1.24
   5-Oxo-4,5-dihydrofuran-2-acetate + H2O → 3-Oxoadipate + H+  (cytoplasm)
   Genes: g.1744.peg.1359 or g.1744.peg.1908

3. Protocatechuate 3 4 dioxygenase, EC 1.13.11.3
   Protocatechuate + O2 ⇌ 3-Carboxy-cis,cis-muconate + 2 H+  (cytoplasm)
   Genes: g.1744.peg.1498 or g.1744.peg.1195

4. 2-Carboxy-2,5-dihydro-5-oxofuran-2-acetate lyase (decyclizing), EC 5.5.1.2
   2-Carboxy-2,5-dihydro-5-oxofuran-2-acetate ⇌ 3-Carboxy-cis,cis-muconate + H+  (cytoplasm)
   Genes: g.1744.peg.1324

5. 3-oxoadipyl-CoA thiolase, EC 2.3.1.174, 2.3.1.16
   CoA + 3-Oxoadipyl-CoA → Acetyl-CoA + Succinyl-CoA  (cytoplasm)

6. Benzoate 1,2-dioxygenase, EC 1.14.12.10
   benzoate + H+ + NADH + O2 → cis-1,2-dihydroxycyclohexa-3,5-diene-1-carboxylate + NAD+  (cytoplasm)
   Genes: g.1744.peg.836 or g.1744.peg.738 or g.1744.peg.1511 or g.1744.peg.1386

7. 1,2-dihydrodihydroxybenzoate dehydrogenase, EC 1.3.1.25
   cis-1,2-dihydroxycyclohexa-3,5-diene-1-carboxylate + NAD+ → Catechol + CO2 + H+ + NADH  (cytoplasm)
   Genes: g.1744.peg.798

8. Catechol 1,2-dioxygenase;, EC 1.13.11.1
   Catechol + O2 → cis,cis-Muconate + H+  (cytoplasm)
   Genes: g.1744.peg.1547 or g.1744.peg.1547

9. Muconate cycloisomerase, EC 5.5.1.1
   cis,cis-Muconate + H+ ⇌ mucolactone  (cytoplasm)
   Genes: g.1744.peg.1317

10. Benzoate 1,2-dioxygenase, NADP, EC 1.14.12.10
   benzoate + H+ + NADPH + O2 → cis-1,2-dihydroxycyclohexa-3,5-diene-1-carboxylate + NADP+  (cytoplasm)
   Genes: g.1744.peg.836 or g.1744.peg.1386 or g.1744.peg.738 or g.1744.peg.1511

11. 4 carboxymuconolactone decarboxylase, EC 4.1.1.44
   2-Carboxy-2,5-dihydro-5-oxofuran-2-acetate + H+ → 5-Oxo-4,5-dihydrofuran-2-acetate + CO2  (cytoplasm)
   Genes: g.1744.peg.1204 or g.1744.peg.675 or g.1744.peg.1668

Genes: g.1744.peg.1974, g.1744.peg.1498, g.1744.peg.1195, g.1744.peg.836, g.1744.peg.738, g.1744.peg.1511, g.1744.peg.1386, g.1744.peg.798, g.1744.peg.1547, g.1744.peg.1204, g.1744.peg.675, g.1744.peg.1668, g.1744.peg.1317, g.1744.peg.1359, g.1744.peg.1908, g.1744.peg.1324

Subsystem: Benzoate degradation